Reaction: Periplasmic O antigen group O:50 polysaccharide with a long chain length (25 repeat units) (MNXM1092361) + 24 undecaprenyl diphosphate (MNXM1364680) = 25 Cytoplasmic O antigen group O:18 repeat unit on undecaprenyl diphosphate carrier (MNXM1094357)
Not balanced or not checked.

The same reaction in each source database:
- BiGG: 24 Undecaprenyl diphosphate + Periplasmic O antigen group O:50 polysaccharide with a long chain length (25 repeat units) = 25 Cytoplasmic O antigen group O:18 repeat unit on undecaprenyl diphosphate carrier

Names: O-antigen group O:50 polymerase yielding a long O antigen chain length (25 repeat units)

Source identifiers: BiGG OA50PL
MetaNetX MNXR160001
